# Pden_0318 regulon

Organism: Paracoccus denitrificans PD1222
Source: RegPrecise 3
Regulator type: Transcription factor
Size: 6 genes in 2 operons
Method: comparative genomics reconstruction; positions are relative to the first gene's start codon

Regulated operons:
- COG1914-COG1540-COG4336-alhAB-alhC. Site: TGTTGTTCAACAATT at -114 (score 4.7). Genes: COG1914 (Pden_0319): Mn2+ and Fe2+ transporters of the NRAMP family; COG1540 (Pden_0320): Uncharacterized proteins, homologs of lactam utilization protein B; COG4336 (Pden_0321): hypothetical protein possibly connected to lactam utilization and allophanate hydrolase; alhAB (Pden_0322): Putative allophanate hydrolase 2, subunits 1 and 2 fusion (EC 3.5.1.54); alhC (Pden_0323): Urea carboxylase (EC 6.3.4.6).
- Pden_0318. Site: AATTGTTGAACAACA at -194 (score 4.7). Genes: Pden_0318: Transcriptional regulator, GntR family.

Regulator family: GntR/Others
Regulator locus tag: Pden_0318
Regulog: Pden_0318 - Rhodobacterales
